Notch signaling pathway
Novel insights into Notch signaling in tumor immunity: potential targets for cancer immunotherapy. Man Wang, et al. Front Immunol. 2024;15(NA). PMC10912471, F1

Schematic representation of Notch signaling pathway. The newly translated Notch receptor undergoes protein folding and glycosylation in endoplasmic reticulum. The cleavage of Notch receptor by furin-like protease at S1 occurs in the Golgi apparatus, leading to the biogenesis of mature Notch receptor. It is then transported to the cell membrane as a heterodimer. Notch ligands from signal-sending cells bind to the Notch receptor of signal-receiving cells. Endocytosis and membrane trafficking coordinate the availability of ligands and receptors on the cell surface. Ligand endocytosis may also produce mechanical force to induce structural changes in the bound Notch receptor. This conformational alteration exposes S2 in Notch for sequential cleavages by ADAM, generating a membrane-anchored Notch extracellular truncation fragment (NEXT). γ-Secretase cleaves the Notch transmembrane domain in NEXT at S3, finally releasing the Notch intracellular domain (NICD) from the cell membrane. γ-Secretase-mediated cleavage can occur at the cell surface or in the endosome. NICD translocates to the nucleus and binds to RBPJ, MAML and other proteins to form a NTC that facilitates the transcription of many genes (e.g., HES and HEY). In the absence of NICD, RBPJ may associate with corepressor proteins to suppress target gene transcription. NICD binding may induce allosteric changes in RBPJ that causes displacement of transcriptional repressors. The transcriptional activator MAML recognizes the NICD/RBPJ interface, following which other coactivators are recruited to activate transcription of downstream target genes. Jag1/2, Jagged1/2; Dll1/3/4, Delta-like ligand 1/3/4; ADAM, a disintegrin and metalloproteinase; S1, Site 1; S2, Site 2; S3, Site 3; NEXT, Notch extracellular truncation; NICD, Notch intracellular domain; NTC, Notch transcriptional activation complex; SHARP, silencing mediator of retinoid and thyroid hormone receptor/histone deacetylase 1-associated repressor protein; RBPJ, recombinant signal-binding protein for immunoglobulin κJ region; FHL1, four and a half LIM domain protein 1; MAML, mastermind-like; HES, hairy and enhancer of split; HEY, hairy and enhancer of split related with YRPW motif

Candidate Homo sapiens genes, from OCR of the figure and alias matching: JAG2, JAG1, FHL1, RBPJ, HEY
